PHOSPHATIDYLCHOLINE_BIOSYNTHESIS_II
Arabidopsis thaliana, PlantGSEA

phosphatidylcholine biosynthesis II

Collection: other

Genes (7):
- XPL1 (S-adenosyl-L-methionine-dependent methyltransferases superfamily protein)
- CCT1 (phosphorylcholine cytidylyltransferase)
- AAPT1 (aminoalcoholphosphotransferase 1)
- PMEAMT (S-adenosyl-L-methionine-dependent methyltransferases superfamily protein)
- CCT2 (phosphorylcholine cytidylyltransferase2)
- AT1G73600 (S-adenosyl-L-methionine-dependent methyltransferases superfamily protein)
- AAPT2 (aminoalcoholphosphotransferase)
